Genes coding for mitochondrial ribosome subunits

Organism: Plasmodium falciparum 3D7
Source: Malaria Parasite Metabolic Pathways (MPMP)

Roles in the map and the genes that fill them:
- PF3D7_0713600: ribosomal protein S5, mitochondrial, putative
- PF3D7_1463800: ribosomal protein S6, mitochondrial, putative
- PF3D7_0718400: ribosomal protein S8, mitochondrial, putative
- PF3D7_1137100: ribosomal protein s9, mitochondrial, putative
- PF3D7_1454600: ribosomal protein S11, mitochondrial, putative
- PF3D7_0412100: ribosomal protein s12, mitochondrial, mtrps12
- PF3D7_1447300: mitochondrial ribosomal protein S14 precursor, putative
- PF3D7_1310900: ribosomal protein S15, mitochondrial, putativee
- PF3D7_0531200
- PF3D7_1365100: ribosomal protein s17, mitochondrial, mtrps17
- PF3D7_1211500: ribosomal protein S18, mitochondrial
- PF3D7_1027200
- PF3D7_1445300: ribosomal protein S29, mitochondrial, putative
- PF3D7_1312300
- PF3D7_0710900: 50S ribosomal protein L1, mitochondrial, putative
- PF3D7_1132700: 50s ribosomal protein l2, putative
- PF3D7_1245400: 50S ribosomal protein L3, mitochondrial, putative
- PF3D7_0822000: mitochondrial ribosomal protein L4 precursor, putative
- PF3D7_1363300: 50S ribosomal protein L9, mitochondrial, putative
- PF3D7_0413800
- PF3D7_1110600: ribosomal protein L11, mitochondrial, putative
- PF3D7_0212200
- PF3D7_0214200
- PF3D7_0519100
- PF3D7_1429700: ribosomal protein L15, mitochondrial, putative
- PF3D7_1404400: mitochondrial ribosomal protein L16 precursor, putative
- PF3D7_0522500: 50S ribosomal protein L17, apicoplast, putative
- PF3D7_1431000: ribosomal protein L17, mitochondrial, putative
- PF3D7_0610000
- PF3D7_1474100: ribosomal protein L20, mitochondrial, putative
- PF3D7_1422100: ribosomal protein L21, mitochondrial, putative
- PF3D7_1010800
- PF3D7_1239100: ribosomal protein L23, mitochondrial, putative
- PF3D7_0605000
- PF3D7_0316100: ribosomal protein l27, mitochondrial, putative
- PF3D7_0503000: 50S ribosomal protein L28, apicoplast, putative
- PF3D7_0315500
- PF3D7_0210400: 50S ribosomal protein L33, putative
- PF3D7_1123700: ribosomal protein l37, mitochondrial, putative
- PF3D7_0604200
- PF3D7_1010000: ribosomal protein L43, mitochondrial, putative
- PF3D7_0626900
- PF3D7_1339500: ribosomal protein L49, mitochondrial, putative
- PF3D7_1144100: mitochondrial large subunit ribosomal protein, putative

Category: Physiology > Mitochondrial functions
